Isopentenyl diphosphate biosynthesis via DXP pathway in Actinobacillus pleuropneumoniae serotype 5b (strain L20)

Class: Isoprenoid biosynthesis

Sub-pathway: isopentenyl diphosphate from 1-deoxy-D-xylulose 5-phosphate
Step 1 of 6: 1-deoxy-D-xylulose 5-phosphate reductoisomerase, gene dxr (APL_0406), UniProt A3MZC4, EC 1.1.1.267
  1-deoxy-D-xylulose 5-phosphate + NADPH + H(+) => 2-C-methyl-D-erythritol 4-phosphate + NADP(+) [RHEA:13717]
  Cofactors: Mg(2+), Mn(2+)
  Function: Catalyzes the NADPH-dependent rearrangement and reduction of 1-deoxy-D-xylulose-5-phosphate (DXP) to 2-C-methyl-D-erythritol 4-phosphate (MEP).
  Evidence for the pathway: by sequence model
Step 2 of 6: 2-C-methyl-D-erythritol 4-phosphate cytidylyltransferase, gene ispD (APL_0802), UniProt A3N0G2, EC 2.7.7.60
  2-C-methyl-D-erythritol 4-phosphate + CTP + H(+) = 4-CDP-2-C-methyl-D-erythritol + diphosphate [RHEA:13429]
  Evidence for the pathway: by sequence model
Step 3 of 6: 4-diphosphocytidyl-2-C-methyl-D-erythritol kinase, gene ispE (APL_0776), UniProt A3N0D8, EC 2.7.1.148
  4-CDP-2-C-methyl-D-erythritol + ATP = 4-CDP-2-C-methyl-D-erythritol 2-phosphate + ADP + H(+) [RHEA:18437]
  Function: Catalyzes the phosphorylation of the position 2 hydroxy group of 4-diphosphocytidyl-2C-methyl-D-erythritol.
  Evidence for the pathway: by sequence model
Step 4 of 6: 2-C-methyl-D-erythritol 2,4-cyclodiphosphate synthase, gene ispF (APL_0803), UniProt A3N0G3, EC 4.6.1.12
  4-CDP-2-C-methyl-D-erythritol 2-phosphate = 2-C-methyl-D-erythritol 2,4-cyclic diphosphate + CMP [RHEA:23864]
  Cofactors: a divalent metal cation
  Function: Involved in the biosynthesis of isopentenyl diphosphate (IPP) and dimethylallyl diphosphate (DMAPP), two major building blocks of isoprenoid compounds. Catalyzes the conversion of 4-diphosphocytidyl-2-C-methyl-D-erythritol 2-phosphate (CDP-ME2P) to 2-C-methyl-D-erythritol 2,4-cyclodiphosphate (ME-CPP) with a corresponding release of cytidine 5-monophosphate (CMP).
  Evidence for the pathway: by sequence model
Step 5 of 6: 4-hydroxy-3-methylbut-2-en-1-yl diphosphate synthase (flavodoxin), gene ispG (APL_1176), UniProt A3N1H8, EC 1.17.7.3
  (2E)-4-hydroxy-3-methylbut-2-enyl diphosphate + oxidized [flavodoxin] + H2O + 2 H(+) = 2-C-methyl-D-erythritol 2,4-cyclic diphosphate + reduced [flavodoxin] [RHEA:43604]
  Cofactors: [4Fe-4S] cluster
  Evidence for the pathway: by sequence model
Step 6 of 6: 4-hydroxy-3-methylbut-2-enyl diphosphate reductase, gene ispH (APL_1520), UniProt A3N2G8, EC 1.17.7.4
  isopentenyl diphosphate + 2 oxidized [2Fe-2S]-[ferredoxin] + H2O = (2E)-4-hydroxy-3-methylbut-2-enyl diphosphate + 2 reduced [2Fe-2S]-[ferredoxin] + 2 H(+) [RHEA:24488]
  dimethylallyl diphosphate + 2 oxidized [2Fe-2S]-[ferredoxin] + H2O = (2E)-4-hydroxy-3-methylbut-2-enyl diphosphate + 2 reduced [2Fe-2S]-[ferredoxin] + 2 H(+) [RHEA:24825]
  Cofactors: [4Fe-4S] cluster
  Evidence for the pathway: by sequence model
